Relations of Homo sapiens SPCS3 in Recon X, through Pathway Commons
The pairs below are inferred automatically from reactions and complexes. Any citations are for those, not for the pair itself.

SPCS3 controls consumption of Protein N6,N6,N6-trimethyl-L-lysine.
SPCS3 controls production of N(6),N(6),N(6)-trimethyl-L-lysine.
SPCS3 is in a complex with SEC11A [PMID 14681455, 34388369]; SEC11C [PMID 14681455, 34388369]; SPCS1 [PMID 14681455, 34388369]; SPCS2 [PMID 14681455, 34388369].